One subsystem of iSF_1195, a genome-scale metabolic model of Shigella flexneri 2a str. 301: 18 reactions and 5 genes.

reaction | equation | compartment | EC | gene rule | PMID
Citrate transport via diffusion extracellular to periplasm | Isocitrate [extracellular space] ⇌ Isocitrate [periplasm] | several | - | phoE [SF0289] or SF1823 or ompC [SF2299] | -
3 Phospho D glycerate transport via diffusion extracellular to periplasm | 3-Phospho-D-glycerate [extracellular space] ⇌ 3-Phospho-D-glycerate [periplasm] | several | - | phoE [SF0289] or SF1823 or ompC [SF2299] | -
D Tagatose transport via diffusion extracellular to periplasm | D-Tagatose [extracellular space] ⇌ D-Tagatose [periplasm] | several | - | phoE [SF0289] or SF1823 or ompC [SF2299] | -
D Glycerate 2 phosphate transport via diffusion extracellular to periplasm | D-Glycerate 2-phosphate [extracellular space] ⇌ D-Glycerate 2-phosphate [periplasm] | several | - | phoE [SF0289] or SF1823 or ompC [SF2299] | -
Formamide transport via diffusion extracellular to periplasm | Formamide [extracellular space] ⇌ Formamide [periplasm] | several | - | phoE [SF0289] or SF1823 or ompC [SF2299] | -
L cystine transport via diffusion extracellular to periplasm | L Cystine [extracellular space] ⇌ L Cystine [periplasm] | several | - | phoE [SF0289] or SF1823 or ompC [SF2299] | -
Salicin transport transport via diffusion extracellular to periplasm | Salicin [extracellular space] ⇌ Salicin [periplasm] | several | - | phoE [SF0289] or ompF [SF0926] or ompN or ompC [SF2299] | -
Cellobiose transport transport via diffusion extracellular to periplasm | Cellobiose [extracellular space] ⇌ Cellobiose [periplasm] | several | - | phoE [SF0289] or ompF [SF0926] or ompN or ompC [SF2299] | -
Raffinose transport transport via diffusion extracellular to periplasm | Raffinose [extracellular space] ⇌ Raffinose [periplasm] | several | - | phoE [SF0289] or ompF [SF0926] or ompN or ompC [SF2299] | -
3 hydroxyphenylacetic acid transport via diffusion extracellular to periplasm | 3 Hydroxyphenylacetic acid [extracellular space] ⇌ 3 Hydroxyphenylacetic acid [periplasm] | several | - | phoE [SF0289] or ompF [SF0926] or ompN or ompC [SF2299] | -
D Galactosamine transport transport via diffusion extracellular to periplasm | D Galactosamine [extracellular space] ⇌ D Galactosamine [periplasm] | several | - | phoE [SF0289] or ompF [SF0926] or ompN or ompC [SF2299] | -
Oxaloacetate transport via diffusion extracellular to periplasm | Oxaloacetate [extracellular space] ⇌ Oxaloacetate [periplasm] | several | 5.3.2.2 | SF1823 or phoE [SF0289] or ompC [SF2299] | -
Salmochelin SX via diffusion extracellular to periplasm | Salmochelin-SX [extracellular space] ⇌ Salmochelin-SX [periplasm] | several | - | phoE [SF0289] or SF1823 or ompC [SF2299] | -
Cisaconitat transport via diffusion extracellular to periplasm | Cis-Aconitate [extracellular space] ⇌ Cis-Aconitate [periplasm] | several | - | phoE [SF0289] or SF1823 or ompC [SF2299] | -
Aminoimidazole riboside transport via diffusion extracellular to periplasm | Aminoimidazole-riboside [extracellular space] ⇌ Aminoimidazole-riboside [periplasm] | several | - | phoE [SF0289] or SF1823 or ompC [SF2299] | -
Deoxyribose transport via diffusion extracellular to periplasm | Deoxyribose [extracellular space] ⇌ Deoxyribose [periplasm] | several | - | phoE [SF0289] or SF1823 or ompC [SF2299] | -
Tetrathionate transport via diffusion extracellular to periplasm | Tetrathionate [extracellular space] ⇌ Tetrathionate [periplasm] | several | - | phoE [SF0289] or SF1823 or ompC [SF2299] | -
AEP transport via diffusion extracellular to periplasm | 2-Aminoethylphosphonate [extracellular space] ⇌ 2-Aminoethylphosphonate [periplasm] | several | - | phoE [SF0289] or SF1823 or ompC [SF2299] | -

Genes: phoE, SF1823, ompC, ompF, ompN

Subsystem: Transport Outer Membrane Porin